Kinetic measurements of one enzymatic reaction
Homo sapiens: Phosphoric diester hydrolases (EC 3.1.4), TDP1 (Q9NUW8). Source: Analysis of human tyrosyl-DNA phosphodiesterase I catalytic residues (PMID 15111055).
  forward direction; rate law Michaelis-Menten; recombinant; pH 8, 37 °C; kcat 46.67 ± 3.833 s^-1, kcat/Km(3'-(4-Nitro)phenylphosphate DNA) 1e+08 M^-1 s^-1, concentration(3'-(4-Nitro)phenylphosphate DNA) 0 to 4e-06 M, Vmax 1.194e-13 M s^-1, Km(3'-(4-Nitro)phenylphosphate DNA) 4.7e-07 ± 5e-08 M

Reaction: H2O + 3'-(4-Nitro)phenylphosphate DNA <-> p-Nitrophenol + 3'-Phospho-DNA (SABIO-RK)